A drug

Properties
* Formula: C22H18F3N5O
* Exact mass: 425.1463
* Mol weight: 425.41

Efficacy
* Antiepileptic, Calcium channel blocker

Targets
* CACNA1G
* CACNA1H
* CACNA1I

Pathways of the targets
* MAPK signaling pathway (hsa04010)
* Calcium signaling pathway (hsa04020)

This drug is Apinocaltamide (USAN/INN).
KEGG drug D12910

Classification
* Target-based classification of drugs > Ion channels > Voltage-gated ion channels > Calcium channels > CACNA1G
* Target-based classification of drugs > Ion channels > Voltage-gated ion channels > Calcium channels > CACNA1H
* Target-based classification of drugs > Ion channels > Voltage-gated ion channels > Calcium channels > CACNA1I

Comment
* Treatment of epileptic encephalopathy and epilepsy

Cross-references
* CAS: 1838651-58-3
* PubChem: 497621323
* PDB-CCD: A1AHK[PDBj]
